Pathway figure: Plant hormone signal transduction pathway
Paper: Transcriptomic analysis reveals the growth of Populus Schneideri in different light qualities. Xiaolin Zhang, et al. BMC Genomics. 2025;26(NA). PMC12482806, F6

Caption: Plant hormone signal transduction pathway. The rows of the heatmap represent different DEGs, the columns represent gene expression levels under different treatment conditions, and the color scale denotes the expression levels, which are in the order of WF, GF, and BF from left to right
